RHEA:87603: (2E,4E)-2,6-dichloro-4-hydroxy-6-oxohexa-2,4-dienoate + H2O = 2-chloromaleylacetate + chloride + 2 H(+)

Left side:
- (2E,4E)-2,6-dichloro-4-hydroxy-6-oxohexa-2,4-dienoate [(2E,4E)-2,6-dichloro-4-hydroxy‐6-oxohexa‐2,4-dienoate]: CHEBI:747817; formula C6H3Cl2O4, charge -1
- H2O [water]: CHEBI:15377; formula H2O, charge 0; SMILES O
Right side:
- 2-chloromaleylacetate: CHEBI:231622; formula C6H3ClO5, charge -2
- chloride: CHEBI:17996; formula Cl, charge -1; SMILES [Cl-]
- 2 x H(+) [hydron]: CHEBI:15378; formula H, charge 1; SMILES [H+]
Status: approved, chemically balanced.
Comment: This reaction can occur spontaneously.

Literature: PMID:10600501, PMID:23489289, PMID:10526172
